Proline synthetase co-transcribed bacterial homolog protein (gene PROSC, UniProt Q3T0G5, BMDBP01372)

Organism: Bos taurus
Type: enzyme

Associated metabolites:
Pyridoxal 5'-phosphate